MNXR144804: Anteisobranched, unsubstituted lipoteichoic acid synthesis

Reaction: Anteisobranched, unsubstituted lipoteichoic acid (MNXM16093) = 0.0001089 Anteisoheptadecanoyllipoteichoic acid (n=24), linked, unsubstituted (MNXM5622) + 0.0001102 Anteisopentadecanoyllipoteichoic acid (n=24), linked, unsubstituted (MNXM5623)
Not balanced or not checked.
Compounds:
- Anteisobranched, unsubstituted lipoteichoic acid (MNXM16093; seedM:cpd16681)
- Anteisoheptadecanoyllipoteichoic acid (n=24), linked, unsubstituted (MNXM5622; seedM:cpd15750)
- Anteisopentadecanoyllipoteichoic acid (n=24), linked, unsubstituted (MNXM5623; seedM:cpd15753)

The same reaction in each source database:
- ModelSEED rxn12473 (Anteisobranched, unsubstituted lipoteichoic acid synthesis): 0.0001089 Anteisoheptadecanoyllipoteichoic acid (n=24), linked, unsubstituted + 0.0001102 Anteisopentadecanoyllipoteichoic acid (n=24), linked, unsubstituted = Anteisobranched, unsubstituted lipoteichoic acid
